bmr to bmrR operon
Bacillus subtilis 168, SubtiWiki

Genes in order:
1. bmr (BSU_24010): multidrug-efflux transporter
2. bmrR (BSU_24020): transcriptional activator (MerR family)

Activated by: bmrR, mta
Sigma factor: sigA, sigB
